The Short Chain Amide and Urea Porin (SAP) Family (TC 1.B.16)

Transporter Classification Database family. Class 1: Channels/Pores; subclass 1.B: β-Barrel Porins. Superfamily: Outer Membrane Pore-forming Protein I (OMPP-I) Superfamily. 26 transport systems.

1.B.16.1.1  Short chain amide porin, FmdC Gram-negative bacteria FmdC of Methylophilus methylotrophus
Substrates: amide
Protein: O05123 - FmdC - Methylophilus methylotrophus (Bacterium W3A1) - 1 TMS - Cell outer membrane
PMIDs: 9245819

1.B.16.1.2  Outer membrane porin FmdC or ExtI of 406 aas and 1 N-terminal TMS. The expression level of the extI gene did not respond to changes in osmolality and phosphate starvation.The only change due to an extI deficiency was a decreased ability to reduce selenite and tellurite (Jahan et al. 2018). This porin is responsible for the uptake of selenite and plays a role in the subcellular localization of the rhodanese-like lipoprotein, ExtH (Q748R1) (Jahan et al. 2019).
Example: ExtI of Geobacter sulfurreducens [Bacteria]
Substrates: selenite(2-), molecule
Protein: Q748R2 - Outer membrane porin FmdC, putative - Geobacter sulfurreducens (strain ATCC 51573 / DSM 12127 / PCA) - 1 TMS
PMIDs: 14671304
Pfam: PF07396

1.B.16.1.3  Outer membrane porin (Bhat et al. 2011).
Example: TonB-dependent receptor of Myxococcus xanthus [Proteobacteria]
Substrates: molecule
Protein: Q1DEU2 - Phosphate-selective porin O and P - Myxococcus xanthus (strain DK 1622) - 1 TMS

1.B.16.1.4  Putative outer membrane porin
Example: OMP of Anaeromyxobacter dehalogenans [Proteobacteria]
Substrates: molecule
Protein: Q2IMR5 - Phosphate-selective porin O and P - Anaeromyxobacter dehalogenans (strain 2CP-C)

1.B.16.1.5  Short chain amide porin
Example: Amide porin of Hydrogenobaculum sp. HO [Aquificae]
Substrates: amide
Protein: M1RT77 - Short chain amide porin - Hydrogenobaculum sp. HO - 1 TMS

1.B.16.1.6  Phosphate-selective porin O/P
Example: Porin of Thermodesulfobacterium geofontis [Thermodesulfobacteria]
Substrates: phosphate(3-)
Protein: F8C5L7 - Phosphate-selective porin O and P - Thermodesulfobacterium sp. (strain OPB45) - 1 TMS

1.B.16.1.7  Phosphate-selective porin
Example: Porin of Thermocrinis albus [Aquificae]
Substrates: phosphate(3-)
Protein: D3SPP9 - Uncharacterized protein - Thermocrinis albus (strain DSM 14484 / JCM 11386 / HI 11/12) - 1 TMS

1.B.16.1.8  Phosphate-selective porin O/P
Example: Omp O/P of Desulfurispirillum indicum [Chrysiogenetes]
Substrates: phosphate(3-)
Protein: E6W6H4 - Phosphate-selective porin O and P - Desulfurispirillum indicum (strain ATCC BAA-1389 / S5) - 1 TMS

1.B.16.1.9  Uncharacterized protein of 428 aas
Example: UP of Gemmatimonas aurantiaca [Gemmatimnadetes]
Protein: C1ADV7 - Uncharacterized protein - Gemmatimonas aurantiaca (strain T-27 / DSM 14586 / JCM 11422 / NBRC 100505) - 1 TMS

1.B.16.1.10  Phosphate-selective porin
Example: Porin of Thioflavicoccus mobilis [Nitrospira]
Substrates: phosphate(3-)
Protein: D8PFV8 - Putative Phosphate-selective porin - Candidatus Nitrospira defluvii - 1 TMS

1.B.16.1.11  Putative porin
Example: Putative porin of Thermodesulfobacterium sp. (strain OPB45) [Synergistetes]
Substrates: molecule
Protein: F8C3X3 - Uncharacterized protein - Thermodesulfobacterium sp. (strain OPB45) - 1 TMS

1.B.16.1.12  
Protein: WP_287762544.1

1.B.16.1.13  
Protein: WP_371318254.1

1.B.16.1.14  
Protein: SFZ83102.1

1.B.16.1.15  
Protein: OAB61382.1

1.B.16.1.21  
Protein: AFL96537.1

1.B.16.2.1  Putative porin O
Example: Porin O of Flavobacterium indicum [Bacteroidetes]
Substrates: molecule
Protein: H8XVA7 - Phosphate-selective porin O and P - Flavobacterium indicum (strain DSM 17447 / CIP 109464 / GPTSA100-9) - 1 TMS

1.B.16.2.2  Putative porin of 451 aas
Example: Putative porin of Leptospira biflexa [Spirochaetes]
Substrates: molecule
Protein: B0S9R9 - Porin - Leptospira biflexa serovar Patoc (strain Patoc 1 / Ames) - 1 TMS

1.B.16.2.3  Putative porin O/P of 413 aas.
Example: Porin O/P of Geobacter sp. [Proteobacteria]
Substrates: molecule
Protein: B9M986 - Phosphate-selective porin O and P - Geobacter sp. (strain FRC-32) - 1 TMS

1.B.16.2.4  Phosphate-selective porin O/P of 421 aas
Example: Porin of Holophaga foetida [Acidobacteria]
Substrates: phosphate(3-)
Protein: H1NW38 - Phosphate-selective porin O and P - Holophaga foetida DSM 6591 - 1 TMS

1.B.16.2.5  Putative porin
Example: Porin of Terriglobus roseus [Acidobacteria]
Substrates: molecule
Protein: I3ZGF0 - Uncharacterized protein - Terriglobus roseus (strain DSM 18391 / NRRL B-41598 / KBS 63) - 1 TMS

1.B.16.2.6  Phosphate-specific porin O/P
Example: Porin of Aquifex aeolicus [Aquificae]
Substrates: phosphate(3-)
Protein: aq_693 (O66915) - Uncharacterized protein aq_693 - Aquifex aeolicus (strain VF5)

1.B.16.2.7  Anion-selective porin of 581 aas
Example: Porin of Candidatus Nitrospira defluvii [Nitrospira]
Substrates: anion
Protein: D8PHW0 - Putative Anion-selective porin - Candidatus Nitrospira defluvii - 1 TMS

1.B.16.2.8  Putative porin of 579 aas
Example: Porin of Rhodopirellula baltica [Planctomycetes]
Substrates: molecule
Protein: Q7UGJ0 - Putative uncharacterized protein - Rhodopirellula baltica (strain SH1) - 1 TMS

1.B.16.2.9  
Protein: WP_135986276.1

1.B.16.2.10  
Protein: RZV52744.1